A KEGG ortholog group

This ortholog is type-1 angiotensin II receptor-associated protein.
KEGG ortholog K28916
Symbol: AGTRAP

Genes in model organisms:
* Homo sapiens (human): AGTRAP
* Drosophila melanogaster (fruit fly): CG32638
* Rattus norvegicus (rat): Agtrap
